PerR regulon
Streptococcus dysgalactiae subsp. equisimilis GGS_124, RegPrecise 3

Biological process: Iron homeostasis; Manganese homeostasis; Oxidative stress response
Effector: Iron ion, (Fe2+); Manganese ion, (Mn2+); Hydrogen peroxide
Regulator family: FUR
Regulator locus tag: SDEG_2000
Regulog: PerR - Streptococcaceae
Regulator type: Transcription factor
Regulation mode: repressor
Size: 14 genes in 7 operons
Method: comparative genomics reconstruction; positions are relative to the first gene's start codon

Regulated operons:
- mgrA. Site: CGAGAATGATTCTAA at -148 (score 4.7). Genes: mgrA (SDEG_1517): Non-specific DNA-binding protein / Iron-binding ferritin-like antioxidant protein / Ferroxidase (EC 1.16.3.1).
- mntR. Site: TAATAATGATTATAA at -36 (score 5.6). Genes: mntR (SDEG_0487): Manganese homeostasis transcriptional regulator MntR, DtxR family.
- mntA-mntC-mntB. Site: TTATAATCATTATTA at -124 (score 5.6). Genes: mntA (SDEG_0488): Manganese ABC transporter, substrate binding protein; mntC (SDEG_0489): Manganese ABC transporter, ATP-binding protein; mntB (SDEG_0490): Manganese ABC transporter, permease protein.
- fhuA-fhuD-fhuB-fhuG. Sites: CAAGAATGATTATTA at -229 (score 4.6); TTTTAACCATTCTAA at -207 (score 4.5). Genes: fhuA (SDEG_0434): Ferrichrome ABC transporter, ATP-binding protein; fhuD (SDEG_0433): Ferrichrome ABC transporter, substrate-binding protein; fhuB (SDEG_0432): Ferrichrome ABC transporter, permease protein 1; fhuG (SDEG_0431): Ferrichrome ABC transporter, permease protein 2.
- pmtA. Sites: TTAGAATCGTTCTAA at -98 (score 5.5); TTAGAATTATTATAA at -65 (score 5.8). Genes: pmtA (SDEG_1473): Predicted cation transporting ATPase.
- feoA-feoB. Site: TTAGAATCATTATTA at -105 (score 5.6). Genes: feoA (SDEG_1493): Ferrous iron transport protein A; feoB (SDEG_1492): Ferrous iron transport protein B.
- ahpC-ahpF. Site: TTAGAATGATTTTAA at -159 (score 5.7). Genes: ahpC (SDEG_2053): Alkyl hydroperoxide reductase protein C (EC 1.6.4.-); ahpF (SDEG_2054): Alkyl hydroperoxide reductase protein F (EC 1.6.4.-).
